Enzyme: flavanoid 3',5'-hydroxylase
EC 1.14.14.81
Class: Oxidoreductases > Acting on paired donors, with incorporation or reduction of molecular oxygen > With reduced flavin or flavoprotein as one donor, and incorporation of one atom of oxygen into the other donor
Systematic name: flavanone,[reduced NADPH---hemoprotein reductase]:oxygen oxidoreductase (3',5'-dihydroxylating)
Also called: flavonoid 3',5'-hydroxylase

Reaction
- a flavanone + 2 [reduced NADPH---hemoprotein reductase] + 2 O2 = a 3',5'-dihydroxyflavanone + 2 [oxidized NADPH---hemoprotein reductase] + 2 H2O (overall reaction)
- (1a) a flavanone + [reduced NADPH---hemoprotein reductase] + O2 = a 3'-hydroxyflavanone + [oxidized NADPH---hemoprotein reductase] + H2O
- (1b) a 3'-hydroxyflavanone + [reduced NADPH---hemoprotein reductase] + O2 = a 3',5'-dihydroxyflavanone + [oxidized NADPH---hemoprotein reductase] + H2O

Reactions in KEGG
- Apigenin + [Reduced NADPH---hemoprotein reductase] + Oxygen <=> Luteolin + [Oxidized NADPH---hemoprotein reductase] + H2O (R06537)
- Kaempferol + [Reduced NADPH---hemoprotein reductase] + Oxygen <=> Quercetin + [Oxidized NADPH---hemoprotein reductase] + H2O (R06538)
- Quercetin + [Reduced NADPH---hemoprotein reductase] + Oxygen <=> Myricetin + [Oxidized NADPH---hemoprotein reductase] + H2O (R10258)
- Luteolin + [Reduced NADPH---hemoprotein reductase] + Oxygen <=> Tricetin + [Oxidized NADPH---hemoprotein reductase] + H2O (R10260)
- Naringenin + 2 [Reduced NADPH---hemoprotein reductase] + 2 Oxygen <=> Pentahydroxyflavanone + 2 [Oxidized NADPH---hemoprotein reductase] + 2 H2O (R02443)
- Dihydrokaempferol + 2 [Reduced NADPH---hemoprotein reductase] + 2 Oxygen <=> Dihydromyricetin + 2 [Oxidized NADPH---hemoprotein reductase] + 2 H2O (R03125)
- Flavanone + 2 [Reduced NADPH---hemoprotein reductase] + 2 Oxygen <=> 3',5'-Dihydroxyflavanone + 2 [Oxidized NADPH---hemoprotein reductase] + 2 H2O (R10069)
- Naringenin + [Reduced NADPH---hemoprotein reductase] + Oxygen <=> Eriodictyol + [Oxidized NADPH---hemoprotein reductase] + H2O (R02442)
- Dihydrokaempferol + [Reduced NADPH---hemoprotein reductase] + Oxygen <=> Taxifolin + [Oxidized NADPH---hemoprotein reductase] + H2O (R03124)
- Flavanone + [Reduced NADPH---hemoprotein reductase] + Oxygen <=> 3'-Hydroxyflavanone + [Oxidized NADPH---hemoprotein reductase] + H2O (R07369)
- Taxifolin + [Reduced NADPH---hemoprotein reductase] + Oxygen <=> Dihydromyricetin + [Oxidized NADPH---hemoprotein reductase] + H2O (R03639)
- Eriodictyol + [Reduced NADPH---hemoprotein reductase] + Oxygen <=> Pentahydroxyflavanone + [Oxidized NADPH---hemoprotein reductase] + H2O (R04902)
- 3'-Hydroxyflavanone + [Reduced NADPH---hemoprotein reductase] + Oxygen <=> 3',5'-Dihydroxyflavanone + [Oxidized NADPH---hemoprotein reductase] + H2O (R07370)

Substrates
- flavanone; [reduced NADPH---hemoprotein reductase]; O2; 3'-hydroxyflavanone

Products
- 3',5'-dihydroxyflavanone; [oxidized NADPH---hemoprotein reductase]; H2O; 3'-hydroxyflavanone

Pathways
- Flavonoid biosynthesis (map00941)
- Flavone and flavonol biosynthesis (map00944)
- Biosynthesis of secondary metabolites (map01110)

Comment
- A cytochrome P-450 (heme-thiolate) protein found in plants. The 3',5'-dihydroxyflavanone is formed via the 3'-hydroxyflavanone. In Petunia hybrida the enzyme acts on naringenin, eriodictyol, dihydroquercetin (taxifolin) and dihydrokaempferol (aromadendrin). The enzyme catalyses the hydroxylation of 5,7,4'-trihydroxyflavanone (naringenin) at either the 3' position to form eriodictyol or at both the 3' and 5' positions to form 5,7,3',4',5'-pentahydroxyflavanone (dihydrotricetin). The enzyme also catalyses the hydroxylation of 3,5,7,3',4'-pentahydroxyflavanone (taxifolin) at the 5' position, forming ampelopsin.

Orthologs
- flavonoid 3',5'-hydroxylase (CYP75A, K13083)

History
- EC 1.14.14.81 created 2004 as EC 1.14.13.88, transferred 2018 to EC 1.14.14.81

References
- Menting J et al. Characterization of Flavonoid 3[prime],5[prime]-Hydroxylase in Microsomal Membrane Fraction of Petunia hybrida Flowers. Plant Physiol 106:633-642 (1994) PMID:12232356
- Shimada Y et al. Expression of chimeric P450 genes encoding flavonoid-3', 5'-hydroxylase in transgenic tobacco and petunia plants(1). FEBS Lett 461:241-5 (1999) PMID:10567704
- de Vetten N et al. A cytochrome b5 is required for full activity of flavonoid 3', 5'-hydroxylase, a cytochrome P450 involved in the formation of blue flower colors. Proc Natl Acad Sci U S A 96:778-83 (1999) PMID:9892710
